RHEA:71475: neurotensin + H2O = neurotensin(1-11) + L-isoleucyl-L-leucine

Left side:
- neurotensin [neurotensin(1+)]: CHEBI:147362; formula C78H122N21O20, charge 1; SMILES CC[C@H](C)[C@H](NC(=O)[C@H](Cc1ccc(O)cc1)NC(=O)[C@@H]1CCCN1C(=O)[C@H](CCCNC(N)=[NH2+])NC(=O)[C@H](CCCNC(N)=[NH2+])NC(=O)[C@@H]1CCCN1C(=O)[C@H](CCCC[NH3+])NC(=O)[C@H](CC(N)=O)NC(=O)[C@H](CCC(=O)[O-])NC(=O)[C@H](Cc1ccc(O)cc1)NC(=O)[C@H](CC(C)C)NC(=O)[C@@H]1CCC(=O)N1)C(=O)N[C@@H](CC(C)C)C(=O)[O-]
- H2O [water]: CHEBI:15377; formula H2O, charge 0; SMILES O
Right side:
- neurotensin(1-11) [neurotensin(1-11)(1+)]: CHEBI:190704; formula C66H100N19O18, charge 1; SMILES CC(C)C[C@H](NC(=O)[C@@H]1CCC(=O)N1)C(=O)N[C@@H](Cc1ccc(O)cc1)C(=O)N[C@@H](CCC(=O)[O-])C(=O)N[C@@H](CC(N)=O)C(=O)N[C@@H](CCCC[NH3+])C(=O)N1CCC[C@H]1C(=O)N[C@@H](CCCNC(N)=[NH2+])C(=O)N[C@@H](CCCNC(N)=[NH2+])C(=O)N1CCC[C@H]1C(=O)N[C@@H](Cc1ccc(O)cc1)C(=O)[O-]
- L-isoleucyl-L-leucine [Ile-Leu zwitterion]: CHEBI:190706; formula C12H24N2O3, charge 0; SMILES CC[C@H](C)[C@H]([NH3+])C(=O)N[C@@H](CC(C)C)C(=O)[O-]
Reaction SMILES (left to right): CC[C@H](C)[C@H](NC(=O)[C@H](CC1=CC=C(O)C=C1)NC(=O)[C@@H]1CCCN1C(=O)[C@H](CCCNC(N)=[NH2+])NC(=O)[C@H](CCCNC(N)=[NH2+])NC(=O)[C@@H]1CCCN1C(=O)[C@H](CCCC[NH3+])NC(=O)[C@H](CC(N)=O)NC(=O)[C@H](CCC(=O)[O-])NC(=O)[C@H](CC1=CC=C(O)C=C1)NC(=O)[C@H](CC(C)C)NC(=O)[C@@H]1CCC(=O)N1)C(=O)N[C@@H](CC(C)C)C(=O)[O-].[H]O[H]>>CC(C)C[C@H](NC(=O)[C@@H]1CCC(=O)N1)C(=O)N[C@@H](CC1=CC=C(O)C=C1)C(=O)N[C@@H](CCC(=O)[O-])C(=O)N[C@@H](CC(N)=O)C(=O)N[C@@H](CCCC[NH3+])C(=O)N1CCC[C@H]1C(=O)N[C@@H](CCCNC(N)=[NH2+])C(=O)N[C@@H](CCCNC(N)=[NH2+])C(=O)N1CCC[C@H]1C(=O)N[C@@H](CC1=CC=C(O)C=C1)C(=O)[O-].CC[C@H](C)[C@H]([NH3+])C(=O)N[C@@H](CC(C)C)C(=O)[O-]
Status: approved, chemically balanced.

Enzymes curated in Swiss-Prot (15 proteins, 10 organisms):
- Homo sapiens (Human): MME, Neprilysin (P08473; physiological direction left-to-right; experimental; PMID:6208535); ACE, Angiotensin-converting enzyme (P12821; physiological direction left-to-right; experimental; PMID:6208535)
- Bos taurus (Bovine): ACE, Angiotensin-converting enzyme (P12820; physiological direction left-to-right; by similarity)
- Gallus gallus (Chicken): ACE, Angiotensin-converting enzyme (Q10751; physiological direction left-to-right; by similarity)
- Mesocricetus auratus (Golden hamster): Ace, Angiotensin-converting enzyme (Q50JE5; physiological direction left-to-right; by similarity)
- Mus musculus (Mouse): Ace, Angiotensin-converting enzyme (P09470; physiological direction left-to-right; by similarity); Mme, Neprilysin (Q61391; physiological direction left-to-right; by similarity)
- Oryctolagus cuniculus (Rabbit): MME, Neprilysin (P08049; physiological direction left-to-right; by similarity); ACE, Angiotensin-converting enzyme (P12822; physiological direction left-to-right; by similarity)
- Pan troglodytes (Chimpanzee): ACE, Angiotensin-converting enzyme (Q9GLN7; physiological direction left-to-right; by similarity)
- Pongo abelii (Sumatran orangutan) (Pongo pygmaeus abelii): MME, Neprilysin (Q5RE69; physiological direction left-to-right; by similarity)
- Rattus norvegicus (Rat): Mme, Neprilysin (P07861; physiological direction left-to-right; by similarity); Ace, Angiotensin-converting enzyme (P47820; physiological direction left-to-right; by similarity)
- Sus scrofa (Pig): ACE, Angiotensin-converting enzyme (F1RRW5; physiological direction left-to-right; by similarity); MME, Neprilysin (P19621; physiological direction left-to-right; by similarity)

Literature: PMID:6208535
